Caption: Pathways of poliovirus replication and the dilemma of ribosome-polymerase collisions. (A) The replication of poliovirus RNA in infected cells and in cell-free replication reactions in vitro is fundamentally different. The initial concentration of viral RNA in the cytoplasm of infected cells is very low. In the infected cell, protein synthesis and RNA replication are codependent since protein synthesis requires RNA replication and vice versa. During the course of the infection, this results in the amplification of the input viral RNA and leads to a circular replication pathway. In contrast, a relatively high concentration of input virion RNA is used in the in vitro reactions to achieve maximum rates of protein synthesis. In this case, amplification of the input RNA is not required to achieve maximum rates of protein synthesis and RNA replication in vitro, which leads to a linear replication pathway. (B) Poliovirus RNA is translated before it replicates (). Translating ribosomes move 5′ to 3′ on the viral mRNA, while the poliovirus polymerase must initiate negative-strand RNA synthesis at the 3′ terminus of the viral RNA and move in a 3′-to-5′ direction. The results of this study indicate that the poliovirus polymerase is not able to dislodge translating ribosomes from viral mRNA. This suggests that the virus has evolved a different mechanism to regulate the switch from translation to RNA replication to avoid this dilemma which would impede the efficient replication of the viral genome.
Paper: Translating Ribosomes Inhibit Poliovirus  Negative-Strand RNA Synthesis. David J. Barton, et al. J Virol. 1999 Dec;73(12):10104-10112. PMC113062, F1
Pathway figure: Pathways of poliovirus replication and the dilemma of ribosome-polymerase collisions
